Diversity and specificity: auxin perception and signaling through the TIR1/AFB pathway
Diversity and specificity: auxin perception and signaling through the TIR1/AFB pathway. Renhou Wang, et al. Curr Opin Plant Biol. ;0:51-58. PMC4294414, Figure 1

A. DIII/IV regions of Aux/IAAs and ARFs are homologous and the DIII/IV of most Aux/IAAs and ARFs form a PB1 domain that comprises both an acidic (+) and a basic (−) faces.B. When auxin level is low, Aux/IAA proteins and ARFs form multimers through directional interaction between the acidic and basic interfaces of their DIII/IV regions. Aux/IAAs in the multimers recruit co-repressor complexes, which at least consist of TPLs and HDACs and repress transcription of target promoter through removing acetyls (Ac) from local chromatin. In addition, Aux/IAAs in the multimers may block ARFs from efficient binding to AuxREs in their target promoters. When auxin level is high, auxin promotes ubiquitination and degradation of Aux/IAAs through a SCFTIR1/AFB-proteosome module, and the released ARFs form dimers and even higher-order complexes that activate expression of target genes.
